UDP-glucuronosyltransferase 1A1 complex, UGT1A1-1 variant
Organism: Homo sapiens
Complex Portal accession: CPX-8502

Membrane-bound UDP-glucuronosyltransferase present in the endoplasmic reticulum that catalyzes the transfer of glucuronic acid to hydroxyl, carboxyl, or amine group compounds. Required for the biotransformation of lipophilic xenobiotics, increasing the conjugated metabolite's water solubility and facilitating excretion into either the urine or bile. UGT1A1 glucuronidates relatively bulky molecules such as bilirubin and planar or smaller molecules such as estradiol.

Gene Ontology: glucuronosyltransferase activity (GO:0015020); catalytic complex (GO:1902494); endoplasmic reticulum membrane (GO:0005789)

Components:
UGT1A1 (UDP-glucuronosyltransferase 1A1, UniProt P22309-1)

EC: 2.4.1.17
Rhea reactions: RHEA:21032, RHEA:52460, RHEA:53048, RHEA:53004, RHEA:53072, RHEA:52868, RHEA:52880, RHEA:63588, RHEA:63720, RHEA:63696
Reactome: R-HSA-159191
Evidence: physical interaction evidence used in manual assertion (ECO:0000353); intact:EBI-48419859
References: PMID 17179145, PMID 27025983